Subunit: NR5A2
Organism: Homo sapiens

Complexes listed under this subunit:
1. NR5A2 x2 [PDB; PDB:4is8]
2. NR5A2, NR0B1 [PDB; PDB:4rwv]